VGLL1: pathway-derived functional interactions
Reactome functional interaction network. Organism: Homo sapiens.

VGLL1 is acted on by [expression control] BATF, BCL11A, EP300, MEF2A, MEF2C, PAX5.